Pathway figure: Functional architecture of AXAN
Paper: Evolutionary trends and functional anatomy of the human expanded autophagy network. Andreas Till, et al. Autophagy. 2015 Sep;11(9):1652-1667. PMC4590607, F3
Possible Homo sapiens genes, matched automatically to the figure's text: RHO, MTOR, GABARAPL1, LYST, VPS16, ATG12, RAB24, ATG16L2, ATG5, ATG7, VPS33B, GABARAP, MAP1LC3C, GDA, ATG4B, ATG16L1, ATG3, VPS39, MAP1LC3B2, VPS33A, VPS18, GABARAPL2, ATG10, GOSR1, AKTIP, ATP2C1, ATG4A, USE1, STIM1, TP53INP2, ECHS1, ASNS, GYS1, FARSB, SRM, AGL, PRKAA2, PRKAG2, PRKAA1, RPL35, EIF3A, STK11, DDOST, CAB39, RPL13A, EDEM1, PRKAG3, CAMKK2, RPN2, RPTOR, PRKAB1, CKAP4, BRSK2, SAFB, STRADA, RB1CC1, SAFB2, ATG13, ULK1, ULK2

Caption: Functional architecture of AXAN. (A) AXAN genes were used to construct a pathway-based functional interaction network (using Reactome database) followed by GLay community clustering for identification of modules. The 21 individual modules are displayed by different colors. (B) The modules were transformed into metanodes with node size corresponding to the number of nodes. Coloring illustrates the fraction of autophagy core (green) and/or signaling (blue) genes. Lead terms were added based on pathway enrichment analysis. The edges between metanodes correspond to interactions between the underlying genes. Modules M05 and M06 are accentuated by bold font. (C) The ‘autophagy’ module (M05). (D) The ‘Insulin & MTOR signaling’ module (M06). In both modules prime genes are displayed according to their category (green, core; blue, signaling). The red dotted lines emphasize existence of smaller functional submodules associated with specific biological functions (see main text).
